# The 3 TMS Na+/H+ antiporter, NhaM (NhaM) Family (TC 2.A.134)

Transporter Classification Database family. Class 2: Electrochemical Potential-driven Transporters; subclass 2.A: Porters (uniporters, symporters, antiporters). 18 transport systems.

2.A.134.1.1  Na+/K+/Li+:H+ antiporter, NhaM, of 89 aas and 2 or 3 TMSs/polypeptide chain. Four of these subunits may associate to make the complete transporter with ~12 TMSs (Shao et al. 2020).
Example: NhaM of Halobacillus andaensis
Substrates: lithium(1+), sodium(1+), potassium(1+), hydron
Protein: ATI23648.1 - UMP membrane protein - Halobacillus andaensis - 2 TMS

2.A.134.1.2  NhaM homologue of 129 aas and 4 TMSs.
Example: NhaM of Staphylococcus aureus
Substrates: lithium(1+), sodium(1+), potassium(1+), hydron
Protein: CAC8660045.1 - Uncharacterised protein - Staphylococcus aureus - 4 TMS

2.A.134.1.3  Uncharacterized protein of 119 aas and 4 TMSs. May be a fragment.
Example: UP of Salmonella sp.
Protein: RXY89297.1 - hypothetical protein DD607_29965, partial - Salmonella sp. 3DZ2-4SM - 4 TMS

2.A.134.1.4  Uncharacterized protein of 106 aas and 3 or 4 TMSs.
Example: UP of Halobacillus litoralis
Protein: WP_160835104.1 - hypothetical protein - Halobacillus litoralis - 2 TMS

2.A.134.1.5  Uncharacterized protein of 101 aas and 4 TMSs in a 2 + 2 TMS arrangement.
Example: UP of Kurthia zopfii
Protein: WP_109350867.1 - hypothetical protein - Kurthia zopfii - 4 TMS

2.A.134.1.6  Uncharacterized protein of 113 aas and 4 TMSs.
Example: UP of Staphylococcus pseudintermedius
Protein: EGQ3276066.1 - hypothetical protein G9L94_001362 - Staphylococcus pseudintermedius - 4 TMS

2.A.134.1.7  Uncharacterized protein of 131 aas and 3 or more likely 4 TMSs.
Example: UP of Macrococcus brunensis
Protein: WP_133431422.1 - hypothetical protein - Macrococcus brunensis - 3 TMS

2.A.134.1.8  Uncharacterized protein of 126 aas and 3 TMSs
Example: UP of Paenibacillus albus
Protein: WP_126015675.1 - hypothetical protein - Paenibacillus albus - 3 TMS

2.A.134.1.9  Uncharacterized protein of 160 aas and probably 4 (maybe 3) TMSs.
Example: UP of Acinetobacter sp.
Protein: WP_163146538.1 - MULTISPECIES: hypothetical protein - Acinetobacter - 3 TMS

2.A.134.1.10  Uncharacterized protein of 98 aas and probably 3 TMSs.
Example: UP of Paenisporosarcina sp.
Protein: WP_119882639.1 - hypothetical protein - Paenisporosarcina sp. K2R23-3 - 2 TMS

2.A.134.1.11  Uncharacterized protein of 102 aas and probably 3 TMSs in a 2 + 1 TMS arrangement.
Example: UP of Bacillus paramycoides
Protein: WP_178939481.1 - hypothetical protein - Bacillus paramycoides - 2 TMS

2.A.134.1.13  Uncharacterized protein of 110 aas and 4 TMSs in a 1 + 1 + 2 TMS arrangement.
Example: UP of Exiguobacterium chiriqhucha
Protein: WP_144429844.1 - hypothetical protein - Exiguobacterium chiriqhucha - 3 TMS

2.A.134.1.14  Uncharacterized protein of 109 aas and 4 TMSs in a 2 + 2 TMS arrangement.
Example: UP of Gorillibacterium sp. (glacier metagenome)
Protein: MBC8079399.1 - hypothetical protein H7X86_03585 - Gorillibacterium sp. - 4 TMS

2.A.134.1.15  Uncharacterized protein of 88 aas and 3 predicted TMSs.
Example: UP of Candidatus Woesearchaeota archaeon (marine sediment metagenome)
Protein: RLE46797.1 - hypothetical protein DRJ22_01045 - Candidatus Woesearchaeota archaeon - 2 TMS

2.A.134.1.16  Uncharacterized protein of 153 aas and 3 TMSs in a 2 + 1 arrangement.
Example: UP of Lactobacillus florum
Protein: KRM92268.1 - hypothetical protein FC87_GL000396 - Lactobacillus florum DSM 22689 = JCM 16035 - 3 TMS

2.A.134.2.1  Uncharacterized protein of 113 aas and 4 TMSs in a 2 + 2 arrangement.
Example: UP of Salipaludibacillus agaradhaerens
Protein: WP_078577880.1 - hypothetical protein - Salipaludibacillus agaradhaerens - 4 TMS

2.A.134.3.1  Uncharacterized protein of 141 aas and 4 TMSs
Example: UP of Calidifontibacillus azotoformans
Protein: WP_035196568.1 - hypothetical protein - Calidifontibacillus azotoformans - 4 TMS

2.A.134.5.1  Uncharacterized protein of 196 aas and 3 TMSs.
Example: UP of Oenococcus oeni
Protein: WP_071451007.1 - hypothetical protein - Oenococcus oeni - 3 TMS